Proposed model for signaling pathway of fibrosis in MDC1A
Fibrogenesis in LAMA2-Related Muscular Dystrophy Is a Central Tenet of Disease Etiology. Anthony Accorsi, et al. Front Mol Neurosci. 2020;13:3. PMC7010923, F2

Proposed model for signaling pathway of fibrosis in MDC1A. TGF-beta, through integrin-alphaV-mediated activation, leads to upregulation of extra-/matricellular proteins that feedback to activate integrin-alphaV and further activation of TGF-beta. Chronic signaling leads to myofibroblast differentiation and fibrosis. Intervention with Losartan, Halofuginone, or Angiotensin-(1–7) inhibits TGF-beta-mediated fibrosis. OPN, osteopontin; FN, fibronectin; PN, periostin.

Automatic matches of the figure's words to Homo sapiens gene names (unchecked): ACE2, AR, ILK, MTOR, NIN
